Curated chemical-gene interactions, Comparative Toxicogenomics Database
Organism: Homo sapiens

Interactions in context:
- CYP2D6 protein results in increased metabolism of the compound (PMID 29285606)
- [CYP2D6 protein results in increased metabolism of the compound] which results in increased abundance of 1-(4-hydroxyphenyl)-1,2-diphenyl-1-butene (PMID 29285606)
- CYP3A4 protein results in increased metabolism of the compound (PMID 29285606)
- [CYP3A4 protein results in increased metabolism of the compound] which results in increased abundance of 1-(4-hydroxyphenyl)-1,2-diphenyl-1-butene (PMID 29285606)

Compound: N,N-didesmethyltamoxifen (MeSH C122072)
